One subsystem of OptFlux repository model iTZ479, a genome-scale metabolic model of Thermotoga maritima MSB8: 2 reactions and 3 genes.

1. laminaribiase
   H2O + Laminaribiose → 2 D-Glucose  (cytoplasm)
   Genes: TM_0025 or TM_0076

2. Laminarinase (extracellular)
   14 H2O + laminarin (n=30 repeat units, beta -1,3 glc) → 15 Laminaribiose  (extracellular)
   Genes: TM_0024

Genes: TM_0025, TM_0076, TM_0024

Subsystem: Laminarine Metabolism